MNXR192887: reaction in the MetaNetX namespace

Reaction: aminomalonyl-[ClbK polyketide synthase] (MNXM1133983) + myristoyl-D-asparaginyl-butan-2-aminyl-malonyl-1-aminocyclopropane-1-carboxyl-acetyl-aminomethyl-4,5-dihydro-1,3-thiazole-4-carboxyl-[ClbJ non-ribosomal peptide synthase] (MNXM1134031) + NADP(+) (MNXM5) = myristoyl-D-asparaginyl-butan-2-aminyl-malonyl-1-aminocyclopropane-1-carboxyl-acetyl-aminomethyl-1,3-thiazole-4-carboxy-glycyl-[ClbK polyketide synthase] (MNXM1134033) + a holo [ClbJ non-ribosomal peptide synthase] (MNXM1134227) + CO2 (MNXM13) + H(+) (MNXM1) + NADPH (MNXM738702)
Mass and charge balanced.
Compounds:
- aminomalonyl-[ClbK polyketide synthase] (MNXM1133983; metacycM:Aminomalonyl-ClbK-PKS), C17H28N4O11PS*2, charge -1, SMILES [*]N[C@@H](COP(=O)([O-])OCC(C)(C)[C@@H](O)C(=O)NCCC(=O)NCCSC(=O)[C@@H]([NH3+])C(=O)[O-])C([*])=O
- myristoyl-D-asparaginyl-butan-2-aminyl-malonyl-1-aminocyclopropane-1-carboxyl-acetyl-aminomethyl-4,5-dihydro-1,3-thiazole-4-carboxyl-[ClbJ non-ribosomal peptide synthase] (MNXM1134031; metacycM:C14-N-but-mal-Cyclo-Ac-G-C-ClbJ-NRPS), C50H81N9O16PS2*2, charge -1, SMILES [*]N[C@@H](COP(=O)([O-])OCC(C)(C)[C@@H](O)C(=O)NCCC(=O)NCCSC(=O)C1CSC(CNC(=O)CC(=O)C2(NC(=O)CC(=O)CC[C@H](C)NC(=O)[C@@H](CC(N)=O)NC(=O)CCCCCCCCCCCCC)CC2)=N1)C([*])=O
- NADP(+) (MNXM5; chebi:58349), C21H25N7O17P3, charge -3, SMILES NC(=O)C1=CC=C[N+]([C@@H]2O[C@H](COP(=O)([O-])OP(=O)([O-])OC[C@H]3O[C@@H](N4C=NC5=C4N=CN=C5N)[C@H](OP(=O)([O-])[O-])[C@@H]3O)[C@@H](O)[C@H]2O)=C1
- myristoyl-D-asparaginyl-butan-2-aminyl-malonyl-1-aminocyclopropane-1-carboxyl-acetyl-aminomethyl-1,3-thiazole-4-carboxy-glycyl-[ClbK polyketide synthase] (MNXM1134033; metacycM:C14-N-but-mal-Cyclo-Ac-G-C-G-ClbK-PKS), C52H82N10O17PS2*2, charge -1, SMILES [*]N[C@@H](COP(=O)([O-])OCC(C)(C)[C@@H](O)C(=O)NCCC(=O)NCCSC(=O)[C@H](N)C(=O)C1=CSC(CNC(=O)CC(=O)C2(NC(=O)CC(=O)CC[C@H](C)NC(=O)[C@@H](CC(N)=O)NC(=O)CCCCCCCCCCCCC)CC2)=N1)C([*])=O
- a holo [ClbJ non-ribosomal peptide synthase] (MNXM1134227; metacycM:ClbJ-NRPS), C14H25N3O8PS*2, charge -1, SMILES [*]N[C@@H](COP(=O)([O-])OCC(C)(C)[C@@H](O)C(=O)NCCC(=O)NCCS)C([*])=O
- CO2 (MNXM13; chebi:16526), CO2, charge 0, SMILES O=C=O
- H(+) (MNXM1; mnx:PROTON), H, charge 1, SMILES [H+]
- NADPH (MNXM738702; chebi:57783), C21H26N7O17P3, charge -4, SMILES NC(=O)C1=CN([C@@H]2O[C@H](COP(=O)([O-])OP(=O)([O-])OC[C@H]3O[C@@H](N4C=NC5=C4N=CN=C5N)[C@H](OP(=O)([O-])[O-])[C@@H]3O)[C@@H](O)[C@H]2O)C=CC1

The same reaction in each source database:
- MetaCyc RXN-21126: myristoyl-D-asparaginyl-butan-2-aminyl-malonyl-1-aminocyclopropane-1-carboxyl-acetyl-aminomethyl-4,5-dihydro-1,3-thiazole-4-carboxyl-[ClbJ non-ribosomal peptide synthase] + aminomalonyl-[ClbK polyketide synthase] + NADP+ => myristoyl-D-asparaginyl-butan-2-aminyl-malonyl-1-aminocyclopropane-1-carboxyl-acetyl-aminomethyl-1,3-thiazole-4-carboxy-glycyl-[ClbK polyketide synthase] + a holo [ClbJ non-ribosomal peptide synthase] + CO2 + NADPH + H+
